EC 1.2.1.39: phenylacetaldehyde dehydrogenase (BRENDA) (part 1 of 2)
Reaction: phenylacetaldehyde + NAD+ + H2O = phenylacetate + NADH + 2 H+
Class: Oxidoreductases > Acting on the aldehyde or oxo group of donors > With NAD+ or NADP+ as acceptor
Synonyms: dehydrogenase, phenylacetaldehyde, ebA4954, feaB, NPADH, PAAL dehydrogenase, PAD, PadA, PADH, PDH, PeaE, PeaE protein, phenylacetaldehyde dehydrogenase, styD
KEGG pathways: Biosynthesis of secondary metabolites; Glycolysis / Gluconeogenesis; Microbial metabolism in diverse environments; Naphthalene degradation; Phenylalanine metabolism; Pyruvate metabolism; Tryptophan metabolism; Tyrosine metabolism
MetaCyc pathways: L-phenylalanine degradation II (anaerobic); L-phenylalanine degradation IV (mammalian, via side chain); L-tryptophan degradation V (side chain pathway); L-tryptophan degradation X (mammalian, via tryptamine); aromatic biogenic amine degradation (bacteria); cytosolic NADPH production (yeast); dopamine degradation; ethanol degradation II; ethanol degradation III; ethanol degradation IV; hypotaurine degradation; isopropylamine degradation; octane oxidation; phenylethanol degradation; phenylethylamine degradation I; phenylethylamine degradation II; pyruvate fermentation to acetate VIII; styrene degradation
BRENDA pathways: acetate fermentation; octane oxidation; phenylalanine metabolism; propanol degradation; tryptophan metabolism

Protein in Escherichia coli: K12 [Parrott 1987, Hanlon 1997]; studied in [Ferrandez 1997, Rodriguez-Zavala 2006]; feaB (P80668) (BW25113) [Koma 2012]; BW25113 [Satoh 2012]; feaB (P80668) [Zimmerling 2017, Zimmerling 2021]
Natural substrates and products in Escherichia coli: phenylacetaldehyde + NAD+ + H2O -> ? (inducible enzyme of 2-phenylethylamine catabolism) [Parrott 1987]; phenylacetaldehyde + NAD+ + H2O -> ? (enzyme is involved in the catabolism of 2-phenylethylamine) [Ferrandez 1997, Hanlon 1997]; phenylacetaldehyde + NAD+ + H2O -> ? (a positive regulatory protein required for expression of phenylacetaldehyde dehydrogenase is located next to the PAD gene) [Hanlon 1997]; phenylacetaldehyde + NAD+ + H2O -> phenylacetate + NADH + H+ (the enzyme participates in metabolism of phenylalanine) [Rodriguez-Zavala 2006]; 4-hydroxyphenylacetaldehyde + NAD+ + H2O -> 4-hydroxyphenylacetate + NADH + H+ [Koma 2012, Satoh 2012]; phenylacetaldehyde + NAD+ + H2O -> phenylacetate + NADH + H+ [Koma 2012]; phenylacetaldehyde + NAD+ + H2O -> phenylacetate + NADH + 2 H+ [Zimmerling 2017, Zimmerling 2021]
Substrates and products in Escherichia coli: phenylacetaldehyde + NAD+ + H2O -> phenylacetate + NADH + H+ [Parrott 1987, Ferrandez 1997, Hanlon 1997]; 3,4-dihydroxyphenylacetaldehyde + NAD+ + H2O -> 3,4-dihydroxyphenylacetate + NADH + H+ [Hanlon 1997]; 4-hydroxyphenylacetaldehyde + NAD+ + H2O -> 4-hydroxyphenylacetate + NADH + H+ [Hanlon 1997]; acetaldehyde + NAD+ + H2O -> acetate + NADH + H+ [Rodriguez-Zavala 2006]; benzaldehyde + NAD+ + H2O -> benzoate + NADH + H+ [Rodriguez-Zavala 2006]; heptanal + NAD+ + H2O -> heptanoate + NADH [Rodriguez-Zavala 2006]; hexanal + NAD+ + H2O -> hexanoate + NADH + H+ [Rodriguez-Zavala 2006]; phenylacetaldehyde + NAD+ + H2O -> phenylacetate + NADH + H+ (rate-limiting step is the hydride transfer) [Rodriguez-Zavala 2006]; phenylacetaldehyde + NADP+ + H2O -> phenylacetate + NADPH + H+ [Rodriguez-Zavala 2006]; propionaldehyde + NAD+ + H2O -> propionate + NADH [Rodriguez-Zavala 2006]; 4-chlorophenylacetaldehyde + NAD+ + H2O -> 4-chlorophenylacetate + NADH + 2 H+ (high activity) [Zimmerling 2017]; 4-fluorophenylacetaldehyde + NAD+ + H2O -> 4-fluorophenylacetate + NADH + 2 H+ (high activity) [Zimmerling 2017]; no activity with phenazine methosulfate [Zimmerling 2017, Zimmerling 2021]; phenylacetaldehyde + NAD+ + H2O -> phenylacetate + NADH + 2 H+ (highest activity) [Zimmerling 2017, Zimmerling 2021]; phenylacetaldehyde + NADP+ + H2O -> phenylacetate + NADPH + 2 H+ (11% activity compared to NAD+) [Zimmerling 2017]; 1-methylphenylacetaldehyde + NAD+ + H2O -> 1-methylphenylacetate + NADH + 2 H+ (lowest activity) [Zimmerling 2021]; 4-chlorophenylacetaldehyde + NAD+ + H2O -> 4-chlorophenylacetate + NADH + 2 H+ [Zimmerling 2021]; 4-fluorophenylacetaldehyde + NAD+ + H2O -> 4-fluorophenylacetate + NADH + 2 H+ [Zimmerling 2021]; phenylacetaldehyde + NADP+ + H2O -> phenylacetate + NADPH + 2 H+ (10.6% activity compared to NAD+) [Zimmerling 2021]
Cofactors in Escherichia coli: NAD+ [Parrott 1987, Ferrandez 1997, Hanlon 1997, Koma 2012, Satoh 2012]; NAD+ (active with NAD+ and NADP+, preference for NAD+. kcat/Km for NAD+ with propionaldehyde as cosubstrate is 34700) [Rodriguez-Zavala 2006]; NADP+ (active with NAD+ and NADP+, preference for NAD+. kcat/Km for NADP+ with propionaldehyde is 2460) [Rodriguez-Zavala 2006]; NAD+ (the most suitable co-substrate is NAD+) [Zimmerling 2017]; NAD+ (preferred co-substrate) [Zimmerling 2021]; NADP+ [Zimmerling 2021]
Inhibitors (-) in Escherichia coli: 3,4-dihydroxyphenylacetaldehyde (above 0.01 mM) [Hanlon 1997]; 4-hydroxyphenylacetaldehyde (above 0.01 mM) [Hanlon 1997]; phenylacetaldehyde (above 0.01 mM) [Hanlon 1997]
KM in Escherichia coli: 0.004 mM for 4-hydroxyphenylacetaldehyde [Hanlon 1997]; 0.006 mM for 3,4-dihydroxyphenylacetaldehyde [Hanlon 1997]; 0.007 mM for phenylacetaldehyde [Hanlon 1997]; 0.0056 mM for hexanal (pH 7.5) [Rodriguez-Zavala 2006]; 0.0066 mM for Heptanal (pH 7.5) [Rodriguez-Zavala 2006]; 0.008 mM for benzaldehyde (pH 7.5) [Rodriguez-Zavala 2006]; 0.0116 mM for phenylacetaldehyde (pH 7.5) [Rodriguez-Zavala 2006]; 0.035 mM for NAD+ (pH 7.5, cosubstrate: propionaldehyde) [Rodriguez-Zavala 2006]; 0.07 mM for propionaldehyde (pH 7.5) [Rodriguez-Zavala 2006]; 0.22 mM for NADP+ (pH 7.5, cosubstrate: propionaldehyde) [Rodriguez-Zavala 2006]; 2.15 mM for acetaldehyde (pH 7.5) [Rodriguez-Zavala 2006]; 0.02 mM for phenylacetaldehyde (with NAD+ as cosubstrate, at pH, temperature not specified in the publication) [Zimmerling 2017]; 0.5 mM for NAD+ (with phenylacetaldehyde as cosubstrate, at pH 7.7, temperature not specified in the publication) [Zimmerling 2017]
kcat in Escherichia coli: 0.16 s-1 for benzaldehyde (pH 7.5) [Rodriguez-Zavala 2006]; 3.5 s-1 for NAD+ (pH 7.5, cosubstrate: propionaldehyde) [Rodriguez-Zavala 2006]; 9 s-1 for NADP+ (pH 7.5, cosubstrate: propionaldehyde) [Rodriguez-Zavala 2006]; 14.5 s-1 for acetaldehyde (pH 7.5) [Rodriguez-Zavala 2006]; 20.17 s-1 for NAD+ (pH 7.5, cosubstrate: propionaldehyde) [Rodriguez-Zavala 2006]; 20.8 s-1 for propionaldehyde (pH 7.5) [Rodriguez-Zavala 2006]; 21.8 s-1 for hexanal (pH 7.5) [Rodriguez-Zavala 2006]; 26.7 s-1 for Heptanal (pH 7.5) [Rodriguez-Zavala 2006]; 96.8 s-1 for phenylacetaldehyde (pH 7.5) [Rodriguez-Zavala 2006]
Specific activity in Escherichia coli: 41 µmol/min/mg [Hanlon 1997]
Function in Escherichia coli: malfunction (deletion of feaB gene results in increased desired aromatic compounds with decreased by-products. 2-Phenylethanol is not degraded by a feaB-deficient strain) [Koma 2012]; malfunction (disruption of the endogenous phenylacetaldehyde dehydrogenase gene shuts off 4-hydroxyphenylacetate production and improves the production of tyrosol as a sole product) [Satoh 2012]; metabolism (FeaB plays a major role in the formation of 4-hydroxyphenylacetate) [Satoh 2012]
Subunits in Escherichia coli: dimer (2 * 55000, SDS-PAGE) [Ferrandez 1997]; dimer (2 * 53700, calculation from nucleotide sequence) [Ferrandez 1997]; x * 54000, SDS-PAGE [Hanlon 1997]; tetramer [Rodriguez-Zavala 2006]
Molecular weight in Escherichia coli: 53700 Da (2 * 53700, calculation from nucleotide sequence) [Ferrandez 1997]; 55000 Da (2 * 55000, SDS-PAGE) [Ferrandez 1997]; 115000 Da [Ferrandez 1997]; 54000 Da (x * 54000, SDS-PAGE) [Hanlon 1997]; 210700 Da (gel filtration) [Rodriguez-Zavala 2006]
Thermal stability in Escherichia coli: 55 °C (after preincubation of the protein for 30 min at 0 to 45°C, residual activities of 82.7 to 100% are measured. After the incubation for 30 min at 50°C, this enzyme shows an activity of about 63.1%, whereas significant enzyme inactivation is observed after incubation at 55°C) [Zimmerling 2017]
Storage in Escherichia coli: -20°C, in 250 mM Tris-HCl pH 7.0, 3 months, 52% loss of activity [Zimmerling 2017]; 0°C, in 250 mM Tris-HCl pH 7.0, 3 months, 46% loss of activity [Zimmerling 2017]
Cloning in Escherichia coli: expressed in Escherichia coli BL21(DE3) pLysS cells [Zimmerling 2017, Zimmerling 2021]
Purification in Escherichia coli: Ni-affinity column chromatography [Zimmerling 2021]
Names used in Escherichia coli: PAD [Rodriguez-Zavala 2006, Zimmerling 2017, Zimmerling 2021]; feaB [Koma 2012, Satoh 2012, Zimmerling 2017, Zimmerling 2021]; PAAL dehydrogenase [Koma 2012]; PadA [Satoh 2012]; NAD(P)+-dependent phenylacetaldehyde dehydrogenase [Zimmerling 2017]

Protein in Brevibacterium sp.: studied in [Hirano 2007]
Natural substrates and products in Brevibacterium sp.: phenylacetaldehyde + NAD+ + H2O -> phenylacetate + NADH + H+ [Hirano 2007]
Substrates and products in Brevibacterium sp.: 1-naphthaldehyde + NAD+ + H2O -> 1-naphthoate + NADH + H+ (24% activity relative to phenylacetaldehyde) [Hirano 2007]; 3-phenylpropionaldehyde + NAD+ + H2O -> 3-phenylpropionate + NADH + H+ (34% activity relative to phenylacetaldehyde) [Hirano 2007]; benzaldehyde + NAD+ + H2O -> benzoate + NADH + H+ (54% activity relative to phenylacetaldehyde) [Hirano 2007]; decanal + NAD+ + H2O -> decanoate + NADH + H+ (17% activity relative to phenylacetaldehyde) [Hirano 2007]; hexanal + NAD+ + H2O -> hexanoate + NADH + H+ (21% activity relative to phenylacetaldehyde) [Hirano 2007]; octanal + NAD+ + H2O -> octanoate + NADH + H+ (31% activity relative to phenylacetaldehyde) [Hirano 2007]; phenylacetaldehyde + NAD+ + H2O -> phenylacetate + NADH + H+ (best substrate) [Hirano 2007]
Cofactors in Brevibacterium sp.: NAD+ [Hirano 2007]
Metals and ions in Brevibacterium sp.: Ca2+ (1 mM stimulates by 53%) [Hirano 2007]; Mg2+ (1 mM stimulates by 42%) [Hirano 2007]; Mn2+ (1 mM stimulates by 17%) [Hirano 2007]; is not stimulated by 10 mM KCl [Hirano 2007]
Inhibitors (-) in Brevibacterium sp.: 8-Quinolinol (34% inhibition in the presence of 1 mM) [Hirano 2007]; Ba2+ (19% inhibition in the presence of 1 mM) [Hirano 2007]; Cu2+ (44% inhibition in the presence of 1 mM) [Hirano 2007]; EDTA (18% inhibition in the presence of 1 mM) [Hirano 2007]; Hg2+ (77% inhibition in the presence of 1 mM) [Hirano 2007]; hydrozine (51% inhibition in the presence of 1 mM) [Hirano 2007]; iodoacetamide (completely inhibits in the presence of 1 mM) [Hirano 2007]; iodoacetate (18% inhibition in the presence of 1 mM) [Hirano 2007]; N-ethylmaleinimide (completely inhibits in the presence of 1 mM) [Hirano 2007]; NaN3 (25% inhibition in the presence of 1 mM) [Hirano 2007]; Ni2+ (12% inhibition in the presence of 1 mM) [Hirano 2007]; p-chloromercuribenzoate (completely inhibits in the presence of 1 mM) [Hirano 2007]; phenylacetaldehyde (high concentration (0.1 mM) inhibits) [Hirano 2007]; Zn2+ (41% inhibition in the presence of 1 mM) [Hirano 2007]
KM in Brevibacterium sp.: 0.00124 mM for phenylacetaldehyde [Hirano 2007]; 0.116 mM for NAD+ [Hirano 2007]
Specific activity in Brevibacterium sp.: 0.261 µmol/min/mg (cell-free extract) [Hirano 2007]; 4.16 µmol/min/mg (15.9fold purified enzyme) [Hirano 2007]
Localisation in Brevibacterium sp.: cytoplasm [Hirano 2007]
Subunits in Brevibacterium sp.: homotetramer (4 * 61000, SDS-PAGE) [Hirano 2007]
Molecular weight in Brevibacterium sp.: 61000 Da (4 * 61000, SDS-PAGE) [Hirano 2007]; 219000 Da (gel filtration) [Hirano 2007]
pH optimum in Brevibacterium sp.: 9 [Hirano 2007]
pH range in Brevibacterium sp.: 7-10 [Hirano 2007]
Temperature optimum in Brevibacterium sp.: 35 °C [Hirano 2007]
pH stability in Brevibacterium sp.: 6-8 (at pH 8.0, PADH retains 60% of the initial activity) [Hirano 2007]
Storage in Brevibacterium sp.: 4°C, 10 mM Tris-HCl buffer [Hirano 2007]
Purification in Brevibacterium sp.: by gel filtration, 15.9fold with a 0.21% yield [Hirano 2007]
Names used in Brevibacterium sp.: PADH [Hirano 2007]

Protein in Pseudomonas putida: peaE (B1N7H3) (peaE (B1N7H3): U strain, although enzymatic activity decreases in knock-out mutants good phenylacetaldehyde dehydrogenase acivity is present in the bacterium, PeaF and PeaG are suggested to replace PeaE) [Arias 2008]; V4GH04 [Crabo 2017]
Reaction and mechanism in Pseudomonas putida: phenylacetaldehyde + NAD+ + H2O = phenylacetate + NADH + H+ (sequential reaction mechanism in which NAD+ serves as both the leading substrate and homotropic allosteric activator, catalytic mechanism involving E169, E267, and C301, overview. The catalytic Glu has two conformations: a passive conformer that tucks away to allow hydride transfer to the nicotinamide ring, and an active conformer that abstracts a proton from the thioester-deacylating water) [Crabo 2017]
Natural substrates and products in Pseudomonas putida: phenylacetaldehyde + NAD+ + H2O -> phenylacetate + NADH + H+ [Arias 2008]; phenylacetaldehyde + NAD+ + H2O -> phenylacetic acid + NADH + H+ [Arias 2008]; phenylacetaldehyde + NAD+ + H2O -> phenylacetate + NADH + 2 H+ [Crabo 2017]
Cofactors in Pseudomonas putida: NAD+ [Arias 2008]; NAD+ (N-terminal NAD+-binding domain, comprising residues 1-130 and 159-269, structure analysis, overview) [Crabo 2017]
Metals and ions in Pseudomonas putida: Mg2+ (the enzyme includes both an activating and inhibitory metal binding site in the catalytic mechanism of NPADH. The activating divalent metal binding site may be best described as the direct interaction of the metal ion with the pyrophosphate linkage joining the nicotinamide mononucleotide and adenosine mononucleotide components of the pyridine nucleotide structure. A second mononuclear metal binding site, occupied by Mg2+ is detected in this structure. The Mg2+ in this site assumes a roughly octahedral geometry and is coordinated by the backbone carbonyl oxygens of Val40, Asp109, Glu196, and Val345, as well as a monodentate interaction with a carboxylate oxygen of Asp109. The sixth ligand is a crystallographically resolved water molecule) [Crabo 2017]; Mn2+ (inhibits and activates) [Crabo 2017]
Inhibitors (-) in Pseudomonas putida: Mg2+ (inhibits and activates) [Crabo 2017]; Mn2+ (inhibits and activates) [Crabo 2017]; NAD+ (substrate inhibition, competitive binding of NADH) [Crabo 2017]; NADH (product inhibition, competitive binding of NAD+. For many aldehyde dehydrogenases, NADH binds competitively with NAD+ and forms a nonproductive dead-end complex during catalysis. In the absence of styrene monooxygenase reductase, which regenerates NAD+ from NADH in the first step of styrene catabolism, NPADH is inhibited by a ternary complex involving NADH, product, and phenylacetaldehyde, substrate) [Crabo 2017]; PMSF (inactivates NPADH, presumably by modifying the active site cysteine) [Crabo 2017]; Pyridine nucleotides (titrations of NPADH with NADþ and NADH are evaluated to estimate the binding affinities of the oxidized and reduced pyridine nucleotides under equilibrium conditions. Mg2+ is included in these studies) [Crabo 2017]
KM in Pseudomonas putida: kinetic analysis [Crabo 2017]; 0.0487 mM for NAD+ (pH 8.5, 25°C) [Crabo 2017]
Specific activity in Pseudomonas putida: Analysis of phenylacetaldehyde dehydrogenase activity in cell-free extracts reveals that although enzymatic activity decreases in the peaE knocked-out mutant (20% with respect to the control), good phenylacetaldehyde dehydrogenase activity is present. Another aldehyde dehydrogenase(s) exist(s) that could replace the role played by PeaE [Arias 2008]
Function in Pseudomonas putida: metabolism (the enzyme catalyzes a step in the styrene catabolic pathway of Pseudomonas putida) [Crabo 2017]; substrate channel and active site structure, overview. A majority of conserved residues in NPADH localize to the active site and NAD+-binding pocket. At the interface between the two pockets are the catalytic Cys 301 and Glu 267 residues, which serve as the general nucleophile and general base for the reaction, respectively [Crabo 2017]; physiological function (phenylacetaldehyde dehydrogenase catalyzes the NAD+-dependent oxidation of phenylactealdehyde to phenylacetic acid in the styrene catabolic and detoxification pathway of Pseudomonas putida strain S12) [Crabo 2017]
Source tissue in Pseudomonas putida: cell culture [Arias 2008]
Subunits in Pseudomonas putida: homotetramer (4 * 55000, recombinant His-tagged enzyme, SDS-PAGE) [Crabo 2017]; the oligomerization domains of all four subunits form the core of PADH and are responsible not only for the effective dimerization observed within the homotetramer, but also for the association of these dimers to form the tetramer. Each 496 amino acid PADH subunit consists of three domains: an N-terminal NADþ-binding domain (residues 1-130 and 159-269), a catalytic domain (residues 270-471), and an oligomerization domain (131-158 and 472-496). The enzyme has a unique set of intersubunit interactions and active site tunnel for substrate entrance. Each oligomerization domain of NPADH contains a six-residue insertion that extends this loop over the substrate entrance tunnel of a neighboring subunit, thereby obstructing the active site of the adjacent subunit. This feature might be an important factor in the homotropic activation and product inhibition mechanisms. The substrate channel of NPADH is narrower and lined with more aromatic residues, which include Phe170, Phe295, Phe466, and Trp177, suggesting a means for enhancing substrate specificity [Crabo 2017]
Molecular weight in Pseudomonas putida: 53290 Da [Arias 2008]; 53290 Da (calculated) [Arias 2008]; 227000 Da (recombinant His-tagged enzyme, gel filtration) [Crabo 2017]
pH optimum in Pseudomonas putida: 8-10 [Crabo 2017]
Temperature optimum in Pseudomonas putida: 25 °C (assay at) [Crabo 2017]
Crystal structure in Pseudomonas putida: purified recombinant His-tagged enzyme, sitting drop vapor diffusion method, mixing of 5-7 mg/ml protein in 10 mM Tris, pH 7.5, and 1 mM 2-mercaptoethanol, with 100-200 mM trisodium citrate, pH 8.5, and 12-16% PEG 3350, at 4°C, X-ray diffraction structure determination and analysis at 2.83 A resolution, molecular replacement using ALDH1, PDB ID 1BXS, as a starting model, model building [Crabo 2017]
Cloning in Pseudomonas putida: Expression in Escherichia coli, production of knock out-mutants is carried out by mutagenesis. [Arias 2008]; gene styD, DNA and amino acid sequence determination and analysis, recombinant expression of N-terminally His-tagged enzyme, NPADH, in Escherichia coli strain BL21(DE3) [Crabo 2017]
Purification in Pseudomonas putida: recombinant N-terminally His-tagged enzyme, NPADH, from Escherichia coli strain BL21(DE3) by nickel affinity chromatography and ultrafiltration to over 90% purity [Crabo 2017]
Names used in Pseudomonas putida: PeaE [Arias 2008]; PeaE protein [Arias 2008]; phenylacetaldehyde dehydrogenase [Arias 2008, Crabo 2017]; NPADH [Crabo 2017]; PADH [Crabo 2017]; styD [Crabo 2017]

Protein in Aromatoleum aromaticum: ebA4954 (Q5P171) [Debnar-Daumler 2014]
Natural substrates and products in Aromatoleum aromaticum: phenylacetaldehyde + NAD+ + H2O <=> phenylacetate + NADH + 2 H+ [Debnar-Daumler 2014]
Substrates and products in Aromatoleum aromaticum: enzyme is highly specific for phenylacetaldehyde, has cooperative kinetics toward the substrate, and shows considerable substrate inhibition. No activity with benzaldehyde and indole-3-carbaldehyde, substrate specificity, overview [Debnar-Daumler 2014]; phenylacetaldehyde + NADP+ + H2O <=> phenylacetate + NADPH + 2 H+ [Debnar-Daumler 2014]
Cofactors in Aromatoleum aromaticum: enzyme PDH accepts both NAD+ and NADP+ as electron acceptors, but exhibits 86% of its maximal activity with NAD+ but only 5% of its maximal activity with NADP+ [Debnar-Daumler 2014]; NAD+ [Debnar-Daumler 2014]; NADH [Debnar-Daumler 2014]; NADP+ [Debnar-Daumler 2014]; NADPH [Debnar-Daumler 2014]
Inhibitors (-) in Aromatoleum aromaticum: Mg2+ (at high concentrations) [Debnar-Daumler 2014]; NAD+ (cooperative substrate inhibition) [Debnar-Daumler 2014]; NADP+ (cooperative substrate inhibition) [Debnar-Daumler 2014]; phenylacetaldehyde (the enzyme is highly specific for phenylacetaldehyde, has cooperative kinetics toward the substrate, and shows considerable substrate inhibition) [Debnar-Daumler 2014]
Ki in Aromatoleum aromaticum: 0.067 mM for NADP+ (pH 8.5, 28°C, cooperative substrate inhibition) [Debnar-Daumler 2014]; 0.069 mM for NAD+ (pH 8.5, 28°C, cooperative substrate inhibition) [Debnar-Daumler 2014]
KM in Aromatoleum aromaticum: kinetic analysis, overview. The enzyme shows cooperative kinetics toward substrate phenylacetaldehyde and considerable substrate inhibition [Debnar-Daumler 2014]; 0.018 mM for NAD+ (pH 8.5, 28°C) [Debnar-Daumler 2014]; 0.025 mM for NADP+ (pH 8.5, 28°C) [Debnar-Daumler 2014]
kcat in Aromatoleum aromaticum: 53 s-1 for NAD+ (pH 8.5, 28°C) [Debnar-Daumler 2014]; 63 s-1 for NADP+ (pH 8.5, 28°C) [Debnar-Daumler 2014]
kcat/KM in Aromatoleum aromaticum: 0.0025 mM-1 s-1 for NADP+ (pH 8.5, 28°C) [Debnar-Daumler 2014]; 0.003 mM-1 s-1 for NAD+ (pH 8.5, 28°C) [Debnar-Daumler 2014]
Specific activity in Aromatoleum aromaticum: 0.102 µmol/min/mg (purified native enzyme, with cofactor NADP+, pH 8.5, 28°C) [Debnar-Daumler 2014]; 0.21 µmol/min/mg (purified recombinant Strep-tagged enzyme, pH 8.5, 28°C) [Debnar-Daumler 2014]
Function in Aromatoleum aromaticum: metabolism (two distinct enzymes are involved in the oxidation of phenylacetaldehyde to phenylacetate, an aldehyde:ferredoxin oxidoreductase (AOR) and a phenylacetaldehyde dehydrogenase (PDH). PDH is the primary enzyme during anaerobic phenylalanine degradation, whereas AOR is not essential for the metabolic pathway and exhibits probably a function as a detoxifying enzyme if high aldehyde concentrations accumulate in the cytoplasm, which would lead to substrate inhibition of PDH) [Debnar-Daumler 2014]
Subunits in Aromatoleum aromaticum: homotetramer (4 * 53500, recombinant Strep-tagged enzyme, SDS-PAGE) [Debnar-Daumler 2014]
pH optimum in Aromatoleum aromaticum: 5.5-6.5 (assay at, reverse reaction) [Debnar-Daumler 2014]; 8.5 (assay at, forward reaction) [Debnar-Daumler 2014]
Temperature optimum in Aromatoleum aromaticum: 28 °C (assay at) [Debnar-Daumler 2014]
Cloning in Aromatoleum aromaticum: gene ebA4954, recombinant expression of N-terminally Strep-tagged enzyme in Escherichia coli strain DHalpha [Debnar-Daumler 2014]
Purification in Aromatoleum aromaticum: native enzyme 126fold by cross-flow filtration, ultracentrifugation, and anion exchange chromatography, recombinant Strep-tagged enzyme 137fold from Escherichia coli strain DHalpha by affinity chromatography on a Strep-Tactin column [Debnar-Daumler 2014]
Names used in Aromatoleum aromaticum: ebA4954 [Debnar-Daumler 2014]; PDH [Debnar-Daumler 2014]

Protein in Achromobacter eurydice: studied in [Fujioka 1970]
Natural substrates and products in Achromobacter eurydice: phenylacetaldehyde + NAD+ + H2O -> ? (inducible enzyme appears when cells are grown on L-phenylalanine or on L-tryptophan as sole source of carbon) [Fujioka 1970]
Substrates and products in Achromobacter eurydice: indoleacetaldehyde + NAD+ + H2O -> indoleacetate + NADH (slow reaction) [Fujioka 1970]; n-butyraldehyde + NAD+ + H2O -> n-butyrate + NADH (slow reaction) [Fujioka 1970]; phenylacetaldehyde + NAD+ + H2O => phenylacetate + NADH + H+ (highly specific for phenylacetaldehyde, NADP+ is about 1% as active as NAD+) [Fujioka 1970]; propionaldehyde + NAD+ + H2O -> propionate + NADH (slow reaction) [Fujioka 1970]
Cofactors in Achromobacter eurydice: NAD+ (NADP+ is about 1% as active as NAD+) [Fujioka 1970]
Metals and ions in Achromobacter eurydice: Cs+ (monovalent cation required. K+ , Rb+ , Na+, Li+, NH4+ and Cs+ activate in this order) [Fujioka 1970]; K+ (monovalent cation required. K+ , Rb+ , Na+, Li+, NH4+ and Cs+ activate in this order) [Fujioka 1970]; Li+ (monovalent cation required. K+ , Rb+ , Na+, Li+, NH4+ and Cs+ activate in this order) [Fujioka 1970]; divalent cations (Mg2+, Ca2+) are inactive [Fujioka 1970]; Na+ (monovalent cation required. K+ , Rb+ , Na+, Li+, NH4+ and Cs+ activate in this order) [Fujioka 1970]; NH4+ (monovalent cation required. K+ , Rb+ , Na+, Li+, NH4+ and Cs+ activate in this order) [Fujioka 1970]; Rb+ (monovalent cation required. K+ , Rb+ , Na+, Li+, NH4+ and Cs+ activate in this order) [Fujioka 1970]
Inhibitors (-) in Achromobacter eurydice: K+ (above 1 M) [Fujioka 1970]; N-ethylmaleimide [Fujioka 1970]; p-chloromercuribenzoate [Fujioka 1970]
KM in Achromobacter eurydice: 0.07 mM for NAD+ [Fujioka 1970]
Specific activity in Achromobacter eurydice: 19 µmol/min/mg [Fujioka 1970]
pH optimum in Achromobacter eurydice: 8.9 [Fujioka 1970]
pH stability in Achromobacter eurydice: unstable after dilution, especially in alkaline medium [Fujioka 1970]
Stability in Achromobacter eurydice: unstable after dilution [Fujioka 1970]

Protein in Sphingopyxis fribergensis: A0A0A7PB40 [Zimmerling 2021]
Natural substrates and products in Sphingopyxis fribergensis: phenylacetaldehyde + NAD+ + H2O -> phenylacetate + NADH + 2 H+ [Zimmerling 2021]
Substrates and products in Sphingopyxis fribergensis: 1-methylphenylacetaldehyde + NAD+ + H2O -> 1-methylphenylacetate + NADH + 2 H+ (lowest activity) [Zimmerling 2021]; 4-chlorophenylacetaldehyde + NAD+ + H2O -> 4-chlorophenylacetate + NADH + 2 H+ (highest activity) [Zimmerling 2021]; 4-fluorophenylacetaldehyde + NAD+ + H2O -> 4-fluorophenylacetate + NADH + 2 H+ (high activity) [Zimmerling 2021]; no activity with phenazine methosulfate [Zimmerling 2021]; phenylacetaldehyde + NAD+ + H2O -> phenylacetate + NADH + 2 H+ (highest activity) [Zimmerling 2021]; phenylacetaldehyde + NADP+ + H2O -> phenylacetate + NADPH + 2 H+ (4% activity compared to NAD+) [Zimmerling 2021]
Cofactors in Sphingopyxis fribergensis: NAD+ (preferred co-substrate) [Zimmerling 2021]; NADP+ [Zimmerling 2021]
KM in Sphingopyxis fribergensis: 0.022 mM for phenylacetaldehyde (with NAD+ as cosubstrate, at pH 7.7, temperature not specified in the publication) [Zimmerling 2021]; 0.5 mM for NAD+ (with phenylacetaldehyde as cosubstrate, at pH 7.7, temperature not specified in the publication) [Zimmerling 2021]
Thermal stability in Sphingopyxis fribergensis: 50 °C (after 30 min at 0-50°C in steps of 5°C, the residual activity after this treatment is compared with the initial activity of the enzyme preparation) [Zimmerling 2021]
Storage in Sphingopyxis fribergensis: -20°C, phosphate buffer (pH 7.7), 99% (v/v) glycerol, 76 days, 44.3% residual activity [Zimmerling 2021]
Cloning in Sphingopyxis fribergensis: expressed in Escherichia coli BL21(DE3) pLysS cells [Zimmerling 2021]
Purification in Sphingopyxis fribergensis: Ni-affinity column chromatography [Zimmerling 2021]
Names used in Sphingopyxis fribergensis: feaB [Zimmerling 2021]; PAD [Zimmerling 2021]

Protein in Gordonia rubripertincta: studied in [Zimmerling 2021]
Natural substrates and products in Gordonia rubripertincta: phenylacetaldehyde + NAD+ + H2O -> phenylacetate + NADH + 2 H+ [Zimmerling 2021]
Substrates and products in Gordonia rubripertincta: 1-methylphenylacetaldehyde + NAD+ + H2O -> 1-methylphenylacetate + NADH + 2 H+ (lowest activity) [Zimmerling 2021]; 4-chlorophenylacetaldehyde + NAD+ + H2O -> 4-chlorophenylacetate + NADH + 2 H+ [Zimmerling 2021]; 4-fluorophenylacetaldehyde + NAD+ + H2O -> 4-fluorophenylacetate + NADH + 2 H+ (highest activity) [Zimmerling 2021]; phenylacetaldehyde + NADP+ + H2O -> phenylacetate + NADPH + 2 H+ (31.7% activity compared to NAD+) [Zimmerling 2021]
Cofactors in Gordonia rubripertincta: NAD+ (preferred co-substrate) [Zimmerling 2021]; NADP+ [Zimmerling 2021]
KM in Gordonia rubripertincta: 0.06 mM for phenylacetaldehyde (with NAD+ as cosubstrate, at pH 7.7, temperature not specified in the publication) [Zimmerling 2021]; 0.08 mM for NAD+ (with phenylacetaldehyde as cosubstrate, at pH 7.7, temperature not specified in the publication) [Zimmerling 2021]
Storage in Gordonia rubripertincta: -20°C, phosphate buffer (pH 7.7), 99% (v/v) glycerol, 93 days, 92.3% residual activity [Zimmerling 2021]
Cloning in Gordonia rubripertincta: expressed in Escherichia coli BL21(DE3) pLysS cells [Zimmerling 2021]
Purification in Gordonia rubripertincta: Ni-affinity column chromatography [Zimmerling 2021]
Names used in Gordonia rubripertincta: PAD [Zimmerling 2021]; styD [Zimmerling 2021]

Protein in Rhodococcus opacus: studied in [Zimmerling 2021]
Natural substrates and products in Rhodococcus opacus: phenylacetaldehyde + NAD+ + H2O -> phenylacetate + NADH + 2 H+ [Zimmerling 2021]
Substrates and products in Rhodococcus opacus: 1-methylphenylacetaldehyde + NAD+ + H2O -> 1-methylphenylacetate + NADH + 2 H+ (lowest activity) [Zimmerling 2021]; 4-chlorophenylacetaldehyde + NAD+ + H2O -> 4-chlorophenylacetate + NADH + 2 H+ [Zimmerling 2021]; 4-fluorophenylacetaldehyde + NAD+ + H2O -> 4-fluorophenylacetate + NADH + 2 H+ [Zimmerling 2021]; phenylacetaldehyde + NAD+ + H2O -> phenylacetate + NADH + 2 H+ (highest activity) [Zimmerling 2021]; phenylacetaldehyde + NADP+ + H2O -> phenylacetate + NADPH + 2 H+ (29.5% activity compared to NAD+) [Zimmerling 2021]
Cofactors in Rhodococcus opacus: NAD+ (preferred co-substrate) [Zimmerling 2021]; NADP+ [Zimmerling 2021]
KM in Rhodococcus opacus: 0.04 mM for phenylacetaldehyde (with NAD+ as cosubstrate, at pH 7.7, temperature not specified in the publication) [Zimmerling 2021]; 0.38 mM for NAD+ (with phenylacetaldehyde as cosubstrate, at pH 7.7, temperature not specified in the publication) [Zimmerling 2021]
Cloning in Rhodococcus opacus: expressed in Escherichia coli BL21(DE3) pLysS cells [Zimmerling 2021]
Purification in Rhodococcus opacus: Ni-affinity column chromatography [Zimmerling 2021]
Names used in Rhodococcus opacus: PAD [Zimmerling 2021]; styD [Zimmerling 2021]

References:
[Fujioka 1970] Fujioka, M.; Morino, Y.; Wada, H. Metabolism of phenylalanine (Achromobacter eurydice) (1970), Methods Enzymol., 17A, 585-596.
[Parrott 1987] Parrott, S.; Jones, S.; Cooper, R.A. 2-Phenylethylamine catabolism by Escherichia coli K12 (1987), J. Gen. Microbiol., 133, 347-351.
[Ferrandez 1997] Ferrandez, A.; Prieto, M.A.; Garcia, J.L.; Diaz, E. Molecular characterization of PadA, a phenylacetaldehyde dehydrogenase from Escherichia coli (1997), FEBS Lett., 406, 23-27.
[Hanlon 1997] Hanlon, S.P.; Hill, T.K.; Flavell, M.A.; Stringfellow, J.M.; Cooper, R.A. 2-Phenylethylamine catabolism by Escherichia coli K-12: gene organization and expression (1997), Microbiology, 143, 513-518.
[Rodriguez-Zavala 2006] Rodriguez-Zavala, J.S.; Allali-Hassani, A.; Weiner, H.; Protein Sci. 15, 1387-1396 (2006) Characterization of E. coli tetrameric aldehyde dehydrogenases with atypical properties compared to other aldehyde dehydrogenases
[Arias 2008] Arias, S.; Olivera, E.R.; Arcos, M.; Naharro, G.; Luengo, J.M. Genetic analyses and molecular characterization of the pathways involved in the conversion of 2-phenylethylamine and 2-phenylethanol into phenylacetic acid in Pseudomonas putida U (2008), Environ. Microbiol., 10, 413-432.
[Hirano 2007] Hirano, J.; Miyamoto, K.; Ohta, H. Purification and characterization of aldehyde dehydrogenase with a broad substrate specificity originated from 2-phenylethanol-assimilating Brevibacterium sp. KU1309 (2007), Appl. Microbiol. Biotechnol., 76, 357-363.
[Koma 2012] Koma, D.; Yamanaka, H.; Moriyoshi, K.; Ohmoto, T.; Sakai, K.; Appl. Environ. Microbiol. 78, 6203-6216 (2012) Production of aromatic compounds by metabolically engineered Escherichia coli with an expanded shikimate pathway
[Satoh 2012] Satoh, Y.; Tajima, K.; Munekata, M.; Keasling, J.D.; Lee, T.S. Engineering of a tyrosol-producing pathway, utilizing simple sugar and the central metabolic tyrosine, in Escherichia coli (2012), J. Agric. Food Chem., 60, 979-984.
[Crabo 2017] Crabo, A.G.; Singh, B.; Nguyen, T.; Emami, S.; Gassner, G.T.; Sazinsky, M.H. Structure and biochemistry of phenylacetaldehyde dehydrogenase from the Pseudomonas putida S12 styrene catabolic pathway (2017), Arch. Biochem. Biophys., 616, 47-58 .
[Debnar-Daumler 2014] Debnar-Daumler, C.; Seubert, A.; Schmitt, G.; Heider, J. Simultaneous involvement of a tungsten-containing aldehyde ferredoxin oxidoreductase and a phenylacetaldehyde dehydrogenase in anaerobic phenylalanine metabolism (2014), J. Bacteriol., 196, 483-492 .
[Zimmerling 2017] Zimmerling, J.; Tischler, D.; Grossmann, C.; Schloemann, M.; Oelschlaegel, M. Characterization of aldehyde dehydrogenases applying an enzyme assay with in situ formation of phenylacetaldehydes (2017), Appl. Biochem. Biotechnol., 182, 1095-1107 .
[Zimmerling 2021] Zimmerling, J.; Oelschlaegel, M.; Grossmann, C.; Voitel, M.; Schloemann, M.; Tischler, D. Biochemical characterization of phenylacetaldehyde dehydrogenases from styrene-degrading soil bacteria (2021), Appl. Biochem. Biotechnol., 193, 650-667 .